coenzyme M biosynthesis I

Source: MetaCyc pathway diagram

Processes:
1. sulfite + H+ + phosphoenolpyruvate => (2R)-phospho-3-sulfolactate
2. (2R)-phospho-3-sulfolactate + H2O => phosphate + (2R)-3-sulfolactate
   catalysed by: ComB (needs or is activated by Mg2+) (inhibited by Cd2+, Fe2+, Cu+, Ca2+, EDTA, vanadate, Fe3+)
3. NAD+ + (2R)-3-sulfolactate => 3-sulfopyruvate + NADH + H+
   catalysed by: ComC; (R)-sulfolactate dehydrogenase
4. H+ + 3-sulfopyruvate => CO2 + sulfoacetaldehyde
   catalysed by: MA_3298; ComDE (ComD, ComE); sulfopyruvate decarboxylase (ComD, ComE)
5. cys + sulfoacetaldehyde => H2O + H+ + 2-(sulfomethyl)thiazolidine-4-carboxylate
6. A(H2) + H+ + 2-(sulfomethyl)thiazolidine-4-carboxylate => A + sulfoethylcysteine
7. sulfoethylcysteine + H2O => coenzyme M + pyruvate + ammonium

Identifier: P261-PWY
